EC 1.14.18.6: 4-hydroxysphinganine ceramide fatty acyl 2-hydroxylase

Reaction catalysed:
- an N-(1,2 saturated acyl)-(4R)-hydroxysphinganine + 2 Fe(II)-[cytochrome b5] + O2 + 2 H(+) = an N-(2R-hydroxyacyl)-4R-hydroxysphinganine + 2 Fe(III)-[cytochrome b5] + H2O
- an N-(1,2 saturated very-long-chain fatty acyl)-(R)-4-hydroxysphingoid base + 2 Fe(II)-[cytochrome b5] + O2 + 2 H(+) = an N-(2R-hydroxy-very-long-chain fatty acyl)-(R)-4-hydroxysphingoid base + 2 Fe(III)-[cytochrome b5] + H2O
Comments:
- The enzyme, characterized from yeast and mammals, catalyzes the hydroxylation of carbon 2 of long- or very-long-chain fatty acids attached to (4R)-4-hydroxysphinganine during de novo ceramide synthesis.
- The enzymes from yeast and from mammals contain an N-terminal cytochrome b5 domain that acts as the direct electron donor to the desaturase active site.
- The newly introduced 2-hydroxyl group has R-configuration. cf. EC 1.14.18.7.
Class: Oxidoreductases (EC 1.-.-.-) > Acting on paired donors, with incorporation or reduction of molecular oxygen. The oxygen incorporated need not be derived from O2 (EC 1.14.-.-) > With another compound as one donor, and incorporation of one atom of oxygen (EC 1.14.18.-)
Rhea reactions: an N-(1,2 saturated acyl)-(4R)-hydroxysphinganine + 2 Fe(II)-[cytochrome b5] + O2 + 2 H(+) = an N-(2R-hydroxyacyl)-4R-hydroxysphinganine + 2 Fe(III)-[cytochrome b5] + H2O (RHEA:46520); an N-(1,2 saturated very-long-chain fatty acyl)-(R)-4-hydroxysphingoid base + 2 Fe(II)-[cytochrome b5] + O2 + 2 H(+) = an N-(2R-hydroxy-very-long-chain fatty acyl)-(R)-4-hydroxysphingoid base + 2 Fe(III)-[cytochrome b5] + H2O (RHEA:64532)
Cofactors recorded on its proteins: Zn(2+) (1)
Pathways recorded on its proteins:
- Sphingolipid metabolism (1)

Swiss-Prot proteins (1 in 1 organisms):
- Saccharomyces cerevisiae (strain ATCC 204508 / S288c) (Baker's yeast): SCS7 (Q03529)
